The microbiota-induced expresssion of MMPs in the gut–brain axis and the gut–skin axis
Matrix Dynamics and Microbiome Crosstalk: Matrix Metalloproteinases as Key Players in Disease and Therapy. Paraskevi Ioannou, et al. Int J Mol Sci. 2025 Apr;26(8). PMC12027064, F4

A schematic representation of the microbiota-induced expresssion of MMPs in the gut–brain axis and the gut–skin axis. On the left-hand side in the gut–skin axis and specifically in acne, C. acnes seem to promote the upregulation of MMPs, including MMP-1, MMP-9, and MMP-13. Simultaneously in the gut, bacteria such as Lactobacillus, Bifidobacterium, and Butyricicoccus produce SCFAs which protect the gut and skin barriers by inhibiting HDACs. In melanoma, gut-derived SCFAs seem to mitigate MMP-9 expression in the skin through inhibition of HDACs and butyrate-GPCR-mediated NF-κB attenuation. On the right-hand side in the gut–brain axis, MMP-10 levels are altered in AD, which is correlated to increased colonization of Pasteurellaceae and decreased colonization of Lautropia mirabilis in the gut. In MS, researchers have observed increased secretory levels of MMP-8, MMP-9, and MMP-13, and the administration of probiotic strains Enterococcus durans and a mix of L. rhamnosus, L. casei, and L. plantarum downregulated the expression of MMP-9 in the brain and CSF. In the CNS, acetate and butyrate have been shown to exert anti-inflammatory effects on microglial cells via the inhibition of HDAC1 and ERK/JNK/NF-κB signaling pathway, thus possibly diminishing ΜMP expression. In stroke, plasma MMP-9 levels were found to be correlated with the proinflammatory IL-1β/IL-17/TNFα-associated Llobaculum, Erysipelotrichia, Erysipelotrichales, and Erysipelotrichaceae taxa. This figure was created with BioRender.com

Automatic matches of the figure's words to Homo sapiens gene names (unchecked): MMP1, MMP9, MMP13, HDAC9, HDAC1, HDAC2, HDAC3, HDAC8, HDAC4, HDAC5, HDAC7, HDAC6, HDAC10, SIRT1, SIRT2, SIRT3, SIRT4, SIRT5, SIRT6, SIRT7, HDAC11, MMP8, MIXL1, EPHB2, MAPK1, MAPK3, MAPK8, MAPK9, MAPK10, NFKB1, MMP2, MMP3, MMP7, MMP10, MMP11, MMP12, MMP14, MMP15, MMP16, MMP17, MMP19, MMP20, MMP21, MMP23B, MMP24, MMP25, MMP26, MMP27, MMP28
